RHEA:87943: (2S)-hesperetin + ATP + H2O = hesperetin 7-O-phosphate + AMP + phosphate + 2 H(+)

Participants:
- (2S)-hesperetin [hesperetin]: CHEBI:28230; formula C16H14O6, charge 0; SMILES COc1ccc([C@@H]2CC(=O)c3c(O)cc(O)cc3O2)cc1O
- ATP [ATP(4−)]: CHEBI:30616; formula C10H12N5O13P3, charge -4; SMILES Nc1ncnc2c1ncn2[C@@H]1O[C@H](COP(=O)([O-])OP(=O)([O-])OP(=O)([O-])[O-])[C@@H](O)[C@H]1O
- H2O [water]: CHEBI:15377; formula H2O, charge 0; SMILES O
- hesperetin 7-O-phosphate [hesperetin 7-O-phosphate(2-)]: CHEBI:747516; formula C16H13O9P, charge -2
- AMP [adenosine 5'-monophosphate(2−)]: CHEBI:456215; formula C10H12N5O7P, charge -2; SMILES Nc1ncnc2c1ncn2[C@@H]1O[C@H](COP(=O)([O-])[O-])[C@@H](O)[C@H]1O
- phosphate [hydrogenphosphate]: CHEBI:43474; formula HO4P, charge -2; SMILES O=P([O-])([O-])O
- 2 x H(+) [hydron]: CHEBI:15378; formula H, charge 1; SMILES [H+]
Status: approved, chemically balanced.
Cross-references: MetaCyc RXN-25720
Comment: Published in: Hsu, C., Tsai, H.Y., Chen, S.D., Chang, C.F. and Su, N.W. Molecular insights into a promiscuous dikinase catalyzing monophosphorylation of structurally diverse natural polyphenols. ACS Catalysis 15 (2025) 13179–13191. DOI:10.1021/acscatal.5c03147

Literature: PMID:36084586
